Schematic of signaling pathways in PDAC
Immunohistochemical analysis of changes in signaling pathway activation downstream of growth factor receptors in pancreatic duct cell carcinogenesis. Nhu-An Pham, et al. BMC Cancer. 2008;8:43-43. PMC2270852, Figure 5

A schematic of signaling pathways in PDAC. Higher (red) and lower (green) signaling protein levels characterized tumors compared with non-neoplastic ducts. Relationships between proteins are positive (line), stimulatory (arrows) or inhibitory (T-bar).

Text mining of the figure suggests these Homo sapiens genes: EGFR, STAT3, PTEN, MTOR, SMAD4
